Pathway figure: Putative inhibitory pathway of Ac-ME in mediating the inflammatory response
Paper: Phosphatidylinositide 3-Kinase Contributes to the Anti-Inflammatory Effect of Abutilon crispum L. Medik Methanol Extract. Stephanie Triseptya Hunto, et al. Evid Based Complement Alternat Med. 2018;2018:1935902. PMC6287140, F4
Automatic matches of the figure's words to Homo sapiens gene names (unchecked): TLR4, TLR2, MYD88, SYK, SRC, IL6, IL1B

Caption: Putative inhibitory pathway of Ac-ME in mediating the inflammatory response. It is assumed that Ac-ME targets the activation of both Src and Syk linked to the activation of intracellular signaling pathway for the nuclear translocation of NF-κB. Suppression of this pathway leads to the downregulation of iNOS-mediated NO production and the expression of proinflammatory cytokines such as IL-1β and IL-6.
